Ferric/cupric reductase transmembrane component 2 (FRE2, YKL220C, UniProt P36033); also called Ferric-chelate reductase 2

Organism: Saccharomyces cerevisiae S288C
EC: 1.16.1.9
Location: Cell membrane; Multi-pass membrane protein
General function: Involved in oxidoreductase activity
Specific function: Metalloreductase responsible for reducing extracellular iron and copper prior to import. Catalyzes the reductive uptake of Fe(3+)-salts and Fe(3+) bound to catecholate or hydroxamate siderophores. Fe(3+) is reduced to Fe(2+), which then dissociates from the siderophore and can be imported by the high-affinity Fe(2+) transport complex in the plasma membrane. Also participates in Cu(2+) reduction and Cu(+) uptake

Metabolites:
Iron(3+); Iron(2+); NADPH; NADP

Gene Ontology:
Component: cell part; membrane part; intrinsic to membrane; integral to membrane
Function: electron carrier activity; binding; nucleoside binding; purine nucleoside binding; adenyl nucleotide binding; FAD or FADH2 binding; ion binding; cation binding; metal ion binding; transition metal ion binding; iron ion binding; oxidoreductase activity; catalytic activity
Process: oxidation reduction; metabolic process

References:
PMID 8091865, PMID 8196765, PMID 8164662, PMID 7720713, PMID 9153234, PMID 9200812, PMID 9726978, PMID 10341420, PMID 11120744, PMID 16024809, PMID 16847258